One subsystem of Human-GEM, a genome-scale metabolic model of Homo sapiens: 224 reactions and 81 genes (part 2 of 2).

- 5beta-cholestane-3alpha,7alpha,12alpha,25-tetrol + H+ + NADPH + O2 => 5beta-cholestane-3alpha,7alpha,12alpha,24r,25-pentol + H2O + NADP+ in the endoplasmic reticulum. cytochrome P450 (5beta-cholestane-3alpha,7alpha,12alpha,25-tetrol to 5beta-cholestane-3alpha,7alpha,12alpha,24r,25-pentol) (EC 1.14.14.55), encoded by CYP3A4. PMID 11454857, 9931427, 10706592.
- 5beta-cholestane-3alpha,7alpha,12alpha,25-tetrol + H+ + NADPH + O2 => 5beta-cholestane-3alpha,7alpha,12alpha,25,27-pentol + H2O + NADP+ in the endoplasmic reticulum. cytochrome P450 (5beta-cholestane-3alpha,7alpha,12alpha,25-tetrol to 5beta-cholestane-3alpha,7alpha,12alpha,25,27-pentol) (EC 1.14.14.55), encoded by CYP3A4. PMID 11454857, 9931427, 10706592.
- CoA + H+ + taurodeoxycholate <=> deoxycholoyl-CoA + taurine in the cytosol. bile acid-CoA:amino acid N-acyltransferase (taurodeoxycholate) (EC 2.3.1.65), encoded by BAAT. PMID 11980911, 10884298.
- deoxycholoyl-CoA + glycine => CoA + glycodeoxycholate in the cytosol. deoxycholoyl-CoA to glycodeoxycholate conversion, no gene assigned.
- 3alpha,12alpha-dihydroxy-5beta-cholanate + glycine + H+ <=> glycodeoxycholate + H2O in the cytosol. Glycodeoxycholate amidohydrolase (EC 3.5.1.24), no gene assigned.
- glycodeoxycholate + PAPS => H+ + PAP + Glycodeoxycholic acid 3-sulfate in the cytosol. Glycodeoxycholic acid sulfotransferase (EC 2.8.2.14), encoded by SULT2A1. PMID 16949895, 19131563, 25210150.
- choloyl-CoA + taurine => CoA + taurocholate in the cytosol. Choloyl-CoA:glycine N-choloyltransferase (EC 2.3.1.65), encoded by BAAT. PMID 10884298, 12239217, 12543708, 15026425, 3741411, 6884990.
- PAPS + taurocholate => H+ + PAP + Taurocholic acid 3-sulfate in the cytosol. Taurocholic acid sulfotransferase (EC 2.8.2.14), encoded by SULT2A1. PMID 16949895, 19131563, 25210150.
- chenodeoxycholoyl-CoA + taurine => CoA + taurochenodeoxycholate in the cytosol. 3alpha,7alpha-dihydroxy-5beta-cholanoyl-CoA:taurine N-choloyltransferase (EC 2.3.1.65), encoded by BAAT. PMID 12810727, 6884990.
- NADPH + O2 + taurochenodeoxycholate => H2O + NADP+ + taurohyocholic acid in the cytosol. Taurochenodeoxycholic acid 6alpha-hydroxylase (EC 1.14.14.57), encoded by CYP3A4. PMID 10216279, 17263554.
- PAPS + taurochenodeoxycholate => H+ + PAP + Taurochenodeoxycholic acid 3-sulfate in the cytosol. Taurochenodeoxycholic acid sulfotransferase (EC 2.8.2.14), encoded by SULT2A1. PMID 16949895, 19131563, 25210150.
- ATP + lithocholate + taurine => AMP + H+ + PPi + taurolithocholate in the cytosol. bile acid-CoA:amino acid N-acyltransferase (lithocholate) (EC 6.2.1.-, 2.3.1.65), encoded by BAAT. PMID 11980911.
- H+ + NADH + taurine => H2O + hypotaurine + NAD+ in the cytosol. hypotaurine:NAD+ oxidoreductase, no gene assigned. PMID 13979247, 16680556, 7295801. Closed in the default model.
- 2 hypotaurine + O2 => 2 taurine in the cytosol. hypotaurine to taurine conversion, no gene assigned. Closed in the default model.
- taurine + ursodeoxycholyl-CoA => CoA + tauroursodeoxycholate in the cytosol. Formation of Tauroursodeoxycholate, encoded by BAAT. PMID 11344576, 6631218.
- ATP [cytosol] + H2O [cytosol] + tauroursodeoxycholate [cytosol] => ADP [cytosol] + H+ [cytosol] + Pi [cytosol] + tauroursodeoxycholate [extracellular]. Transport of Bile Acid, Tauroursodeoxycholate, Active Transport, encoded by ABCB11 or ABCC3 or ABCC11. PMID 19498215.
- PAPS + tauroursodeoxycholate => H+ + PAP + Tauroursodeoxycholic acid 3-sulfate in the cytosol. Tauroursodeoxycholic acid sulfotransferase (EC 2.8.2.14), encoded by SULT2A1. PMID 16949895, 19131563, 25210150.
- taurine + alpha-muricholoyl-CoA => CoA + H+ + tauro-alpha-muricholic acid in the cytosol. taurine to tauro-alpha-muricholic acid conversion, no gene assigned. PMID 12810727, 6884990.
- taurine + beta-muricholoyl-CoA => CoA + H+ + tauro-beta-muricholic acid in the cytosol. taurine to tauro-beta-muricholic acid conversion, no gene assigned. PMID 12810727, 6884990.
- taurine + omega-muricholoyl-CoA => CoA + H+ + tauro-omega-muricholic acid in the cytosol. taurine to tauro-omega-muricholic acid conversion, no gene assigned. PMID 12810727, 6884990.
- taurine + hyocholoyl-CoA => CoA + H+ + taurohyocholic acid in the cytosol. taurine to taurohyocholic acid conversion, no gene assigned. PMID 12810727, 6884990.
- taurine + dehydrocholoyl-CoA => CoA + H+ + taurodehydrocholic acid in the cytosol. taurine to taurodehydrocholic acid conversion, no gene assigned. PMID 12810727, 6884990.
- taurine + hyodeoxycholoyl-CoA => CoA + H+ + tauro-hyodeoxycholic acid in the cytosol. taurine to tauro-hyodeoxycholic acid conversion, no gene assigned.
- taurine + ursodeoxycholoyl-CoA => CoA + tauroursodeoxycholate in the cytosol. taurine to tauroursodeoxycholate conversion, no gene assigned.
- CoA + H+ + taurodeoxycholate <=> deoxycholoyl-CoA + taurine in the peroxisome. bile acid-CoA:amino acid N-acyltransferase (taurodeoxycholate) (EC 2.3.1.65), encoded by BAAT. PMID 11980911, 10884298.
- ATP + lithocholate + taurine => AMP + H+ + PPi + taurolithocholate in the peroxisome. bile acid-CoA:amino acid N-acyltransferase (lithocholate) (EC 6.2.1.-, 2.3.1.65), encoded by BAAT. PMID 11980911.
- 2 H+ + lithocholate + NADPH + O2 => H2O + hyodeoxycholate + NADP+ in the cytosol. cytochrome P450 (lithocholate to hyodeoxycholate) (EC 1.14.14.57), encoded by CYP3A4.
- hyodeoxycholate + UDP-glucuronate => H+ + UDP + Hyodeoxycholic acid-24glucuronide, HDCA-24G in the cytosol. UDP-Glucuronosyltransferase (UGT) cytosolic (hyodeoxycholic acid) (EC 2.4.1.17), encoded by UGT2A3 or UGT2A1 or UGT1A3. PMID 10529008, 8244999, 21995321, 23756265.
- hyodeoxycholate + UDP-glucuronate => H+ + UDP + Hyodeoxycholic acid-6glucuronide, HDCA-6G in the cytosol. UDP-Glucuronosyltransferase (UGT) cytosolic (hyodeoxycholic acid) (EC 2.4.1.17), encoded by UGT2A3 or UGT2B4 or UGT2B7 or UGT2A1. PMID 10529008, 8244999, 23756265.
- ATP + CoA + hyodeoxycholate => AMP + H+ + PPi + hyodeoxycholoyl-CoA in the cytosol. cholate-CoA ligase (hyodeoxycholate) (EC 6.2.1.7), no gene assigned.
- H2O + hyodeoxycholoyl-CoA => CoA + hyodeoxycholate in the cytosol. hyodeoxycholoyl-CoA hydrolysis, no gene assigned.
- glycine + hyodeoxycholoyl-CoA => CoA + H+ + glycohyodeoxycholic acid in the cytosol. glycine to glycohyodeoxycholic acid conversion, no gene assigned.
- H+ + lithocholate + NADPH + O2 => 3alpha,12alpha-dihydroxy-5beta-cholanate + H2O + NADP+ in the cytosol. cytochrome P450 (lithocholate to 3alpha,12alpha-dihydroxy-5beta-cholanate) (EC 1.14.14.139), encoded by CYP8B1. PMID 11980911.
- 3alpha,12alpha-dihydroxy-5beta-cholanate + H+ + NADPH + O2 => cholate + H2O + NADP+ in the cytosol. cytochrome P450 (cholate) (EC 1.14.14.23), encoded by CYP7A1. PMID 12393855, 11344576.
- 3alpha,12alpha-dihydroxy-5beta-cholanate + ATP + CoA => AMP + deoxycholoyl-CoA + PPi in the cytosol. cholate-CoA ligase (3alpha,12alpha-dihydroxy-5beta-cholanate) (EC 6.2.1.7), encoded by SLC27A5 or SLC27A2. PMID 6639941.
- 3alpha,12alpha-dihydroxy-5beta-cholanate + H+ + NADPH + O2 => 2 H2O + NADP+ + 3-dehydro-Deoxycholate in the cytosol. 3-dehydro-deoxycholic acid formation (EC 1.14.14.57), encoded by CYP3A4. PMID 15708356, 17263554.
- 3alpha,12alpha-dihydroxy-5beta-cholanate + UDP-glucuronate => UDP + Deoxycholic acid-24glucuronide, CDA-24G in the cytosol. UDP-Glucuronosyltransferase (UGT) cytosolic (deoxycholic acid) (EC 2.4.1.17), encoded by UGT2B7 or UGT2A1. PMID 23756265, 21995321.
- 3alpha,12alpha-dihydroxy-5beta-cholanate + UDP-glucuronate => UDP + Deoxycholic acid-3glucuronide, CDA-3G in the cytosol. UDP-Glucuronosyltransferase (UGT) cytosolic (deoxycholic acid) (EC 2.4.1.17), encoded by UGT2B7 or UGT2A1. PMID 23756265, 21995321.
- 3alpha,12alpha-dihydroxy-5beta-cholanate + PAPS => H+ + PAP + Deoxycholic acid 3-sulfate in the cytosol. Deoxycholic acid sulfotransferase (EC 2.8.2.14), encoded by SULT2A1. PMID 16949895, 19131563, 25210150.
- H+ + lithocholate + NADPH + O2 => 3alpha,12alpha-dihydroxy-5beta-cholanate + H2O + NADP+ in the endoplasmic reticulum. cytochrome P450 (lithocholate to 3alpha,12alpha-dihydroxy-5beta-cholanate) (EC 1.14.14.139), encoded by CYP8B1. PMID 11980911.
- 3alpha,12alpha-dihydroxy-5beta-cholanate + H+ + NADPH + O2 => cholate + H2O + NADP+ in the endoplasmic reticulum. cytochrome P450 (cholate) (EC 1.14.14.23), encoded by CYP7A1. PMID 12393855, 11344576.
- cholate + UDP-glucuronate => UDP + Cholic acid-24glucuronide, CA-24G in the endoplasmic reticulum. UDP-Glucuronosyltransferase (UGT) (cholic acid) (EC 2.4.1.17), encoded by UGT2A1. PMID 10529008, 8244999, 21995321, 23756265.
- 3alpha,12alpha-dihydroxy-5beta-cholanate + ATP + CoA => AMP + deoxycholoyl-CoA + PPi in the endoplasmic reticulum. cholate-CoA ligase (3alpha,12alpha-dihydroxy-5beta-cholanate) (EC 6.2.1.7), encoded by SLC27A5 or SLC27A2. PMID 6639941.
- 3alpha,12alpha-dihydroxy-5beta-cholanate + UDP-glucuronate => UDP + Deoxycholic acid-24glucuronide, CDA-24G in the endoplasmic reticulum. UDP-Glucuronosyltransferase (UGT) ER (deoxycholic acid) (EC 2.4.1.17), encoded by UGT2B7 or UGT2A1. PMID 23756265, 21995321.
- 3alpha,12alpha-dihydroxy-5beta-cholanate + UDP-glucuronate => UDP + Deoxycholic acid-3glucuronide, CDA-3G in the endoplasmic reticulum. UDP-Glucuronosyltransferase (UGT) ER (deoxycholic acid) (EC 2.4.1.17), encoded by UGT2B7 or UGT2A1. PMID 23756265, 21995321.
- ATP + glycine + lithocholate => AMP + glycolithocholate + H+ + PPi in the cytosol. bile acid-CoA:amino acid N-acyltransferase (glycine) (EC 6.2.1.-, 2.3.1.65), encoded by BAAT. PMID 11980911.
- glycolithocholate + PAPS => H+ + PAP + sulfoglycolithocholate in the cytosol. sulfotransferase (glycolithocholate) (EC 2.8.2.14), encoded by SULT2A1.
- ATP + glycine + lithocholate => AMP + glycolithocholate + H+ + PPi in the peroxisome. bile acid-CoA:amino acid N-acyltransferase (glycine) (EC 6.2.1.-, 2.3.1.65), encoded by BAAT. PMID 11980911.
- cysteine + O2 => 3-sulfinoalanine + 2 H+ in the cytosol. L-Cysteine:oxygen oxidoreductase (EC 1.13.11.20), encoded by CDO1. PMID 7524679.
- 3-sulfinoalanine + 2 H+ => CO2 + hypotaurine in the cytosol. 3-sulfino-L-alanine carboxy-lyase (EC 4.1.1.15, 4.1.1.29), encoded by GAD1 or CSAD. PMID 1516767, 6128735, 6956856.
- 2 3-sulfinoalanine + 2 H+ + O2 => 2 L-cysteate in the cytosol. 3-sulfinoalanine to L-cysteate conversion, no gene assigned.
- H+ + L-cysteate => CO2 + taurine in the cytosol. 3-sulfo-L-alanine carboxy-lyase (taurine-forming) (EC 4.1.1.15, 4.1.1.29), encoded by CSAD.
- cysteamine + O2 => H+ + hypotaurine in the cytosol. Cysteamine:oxygen oxidoreductase (EC 1.13.11.19), encoded by ADO. PMID 17153586, 17581819, 3657558.
- 2 3-sulfinoalanine + 2 H+ + O2 => 2 L-cysteate in the mitochondria. 3-sulfinoalanine to L-cysteate conversion, no gene assigned.
- cholesterol + H+ + NADPH + O2 => 24-hydroxycholesterol + H2O + NADP+ in the endoplasmic reticulum. Cytochrome P450, Family 46, Subfamily A, Polypeptide 1 (EC 1.14.14.25), encoded by CYP46A1.
- 24-hydroxycholesterol + H+ + NADPH + O2 => cholest-5-ene-3beta,7alpha,24(S)-triol + H2O + NADP+ in the endoplasmic reticulum. Oxysterol 7-Alpha-Hydroxylase (EC 1.14.14.26), encoded by CYP39A1.
- 26-hydroxycholesterol + H+ + NADPH + O2 => cholest-5-ene-3beta,7alpha,27-triol + H2O + NADP+ in the endoplasmic reticulum. Oxysterol 7Alpha-Hydroxylase (EC 1.14.14.29), encoded by CYP7B1.
- 7alpha-hydroxycholesterol + NAD+ <=> 7alpha-hydroxycholest-4-en-3-one + H+ + NADH in the cytosol. Steroid Delta-Isomerase (EC 5.3.3.1), no gene assigned. PMID 10599696, 11067870, 11454857, 1401999.
- 7alpha-hydroxycholest-4-en-3-one + H+ + NADPH => 7alpha-hydroxy-5beta-cholestan-3-one + NADP+ in the cytosol. 7alpha-Hydroxy-5beta-cholestan-3-one:NADP+ delta4-oxidoreductase (EC 1.3.1.3, 1.3.99.6), encoded by AKR1D1. PMID 7508385.
- 7alpha-hydroxy-5beta-cholestan-3-one + H+ + NADPH => 5beta-cholestane-3alpha,7alpha-diol + NADP+ in the cytosol. 3alpha,7alpha-Dihydroxy-5beta-cholestane:NADP+ oxidoreductase (B-specific) (EC 1.1.1.213, 1.1.1.50), encoded by AKR1C2 or AKR1C1 or AKR1C3 or AKR1C4. PMID 1554355, 1591235, 3459552.
- 5beta-cholestane-3alpha,7alpha-diol + H+ + NADPH + O2 => 5beta-cholestane-3alpha,7alpha,26-triol + H2O + NADP+ in the cytosol. cytochrome P450 (5beta-cholestane-3alpha,7alpha-diol to 5beta-cholestane-3alpha,7alpha,26-triol) (EC 1.14.15.15), encoded by CYP27A1. PMID 1708392, 2019602, 9660774.
- 5beta-cholestane-3alpha,7alpha-diol + H+ + NADPH + O2 => 5beta-cholestane-3alpha,7alpha,27-triol + H2O + NADP+ in the cytosol. alcohol dehydrogenase (5beta-cholestane-3alpha,7alpha-diol) (EC 1.1.1.1), no gene assigned. PMID 11454857.
- 5beta-cholestane-3alpha,7alpha,27-triol + NAD+ <=> 3alpha,7alpha-dihydroxy-5beta-cholestan-26-al + H+ + NADH in the cytosol. 5beta-cholestane-3alpha,7alpha,27-triol dehydrogenase (NAD+), no gene assigned. PMID 9660774.
- 3alpha,7alpha-dihydroxy-5beta-cholestan-26-al + H2O + NAD+ => 3alpha,7alpha-dihydroxy-5beta-cholestanate + 2 H+ + NADH in the cytosol. 3alpha,7alpha-Dihydroxy-5beta-cholestan-26-al:NAD+ oxidoreductase (EC 1.2.1.3), encoded by ALDH3A2 or ALDH2 or ALDH1B1 or ALDH9A1 or ALDH7A1. PMID 11182138, 8155713, 9538213.
- 3alpha,7alpha-dihydroxy-5beta-cholestanate + ATP + CoA => 25(R)DHCA-CoA + AMP + PPi in the cytosol. 3alpha,7alpha-dihydroxy-5beta-cholestanate:CoA ligase (AMP-forming) (EC 6.2.1.28, 6.2.1.7), encoded by SLC27A5 or SLC27A2. PMID 10479480, 10749848, 11980911.
- 25(R)DHCA-CoA + CoA + O2 => chenodeoxycholoyl-CoA + H2O + propanoyl-CoA in the cytosol. propionyl-CoA C2-trimethyltridecanoyltransferase (EC 2.3.1.176), no gene assigned. PMID 10706581.
- chenodeoxycholoyl-CoA + H2O => chenodiol + CoA + H+ in the cytosol. chenodeoxycholoyl-CoA hydrolase (EC 3.1.2.2), encoded by ACOT4 or ACOT8 or BAAT. PMID 11673457, 11454857, 10944470, 10817395.
- ATP + chenodiol + CoA => AMP + chenodeoxycholoyl-CoA + PPi in the cytosol. chenodeoxycholate:CoA ligase (AMP-forming) (EC 6.2.1.7), encoded by SLC27A5. PMID 10749848, 10884298, 15026425, 438652, 6173037.
- chenodeoxycholoyl-CoA + glycine => CoA + glycochenodeoxycholate in the cytosol. 3alpha,7alpha-dihydroxy-5beta-cholanoyl-CoA:glycine N-choloyltransferase (EC 2.3.1.65), encoded by BAAT. PMID 12810727, 6884990.
- glycochenodeoxycholate + PAPS => H+ + PAP + Glycochenodeoxycholic acid 3-sulfate in the cytosol. Glycochenodeoxycholic acid sulfotransferase (EC 2.8.2.14), encoded by SULT2A1. PMID 16949895, 19131563, 25210150.
- chenodiol + PAPS => H+ + PAP + sulfochenodeoxycholate in the cytosol. sulfotransferase (chenodiol) (EC 2.8.2.14), encoded by SULT2A1. PMID 19131563, 16949895.
- H2O + sulfochenodeoxycholate => chenodiol + H+ + sulfate in the cytosol. steroid sulfatase (sulfochenodeoxycholate) (EC 3.1.6.2), encoded by STS. PMID 1606923, 10049998.
- chenodiol + H+ + NADPH + O2 => 2 H2O + NADP+ + 7-Ketolithocholate in the cytosol. Formation of 7-Ketolithocholate, no gene assigned. PMID 11344576, 6631218.
- H+ + NADPH + 7-Ketolithocholate => NADP+ + ursodeoxycholate in the cytosol. Formation of Ursodeoxycholate, no gene assigned. PMID 11344576, 6631218.
- ATP + CoA + ursodeoxycholate => AMP + PPi + ursodeoxycholyl-CoA in the cytosol. Formation of Ursodeoxycholyl Coa, no gene assigned. PMID 11344576, 6631218.
- glycine + ursodeoxycholyl-CoA => CoA + glycoursodeoxycholate in the cytosol. Formation of Glycoursodeoxycholate, encoded by BAAT. PMID 11344576, 6631218.
- ATP [cytosol] + glycoursodeoxycholate [cytosol] + H2O [cytosol] => ADP [cytosol] + glycoursodeoxycholate [extracellular] + H+ [cytosol] + Pi [cytosol]. Transport of Bile Acid, Glycoursodeoxycholate, Active Transport, encoded by ABCB11 or ABCC3 or ABCC11. PMID 19498215.
- glycoursodeoxycholate + PAPS => H+ + PAP + Glycoursodeoxycholic acid 3-sulfate in the cytosol. Glycoursodeoxycholic acid sulfotransferase (EC 2.8.2.14), encoded by SULT2A1. PMID 16949895, 19131563, 25210150.
- PAPS + ursodeoxycholate => H+ + PAP + Ursodeoxycholic acid 3-sulfate in the cytosol. Ursodeoxycholic acid sulfotransferase (EC 2.8.2.14), encoded by SULT2A1. PMID 16949895, 19131563, 25210150.
- ATP + CoA + ursodeoxycholate => AMP + PPi + ursodeoxycholoyl-CoA in the cytosol. ursodeoxycholate activation, no gene assigned.
- H2O + ursodeoxycholoyl-CoA => CoA + H+ + ursodeoxycholate in the cytosol. ursodeoxycholoyl-CoA hydrolysis, no gene assigned.
- glycine + ursodeoxycholoyl-CoA => CoA + glycoursodeoxycholate in the cytosol. glycine to glycoursodeoxycholate conversion, no gene assigned.
- chenodiol + H+ + NADPH + O2 => 2 H2O + NADP+ + 3-dehydrochenodeoxycholic acid in the cytosol. 3-dehydro-chenodehydroxycholic acid formation (EC 1.14.14.57), encoded by CYP3A4. PMID 15708356, 17263554.
- chenodiol + UDP-glucuronate => UDP + Chenodeoxycholic acid-24glucuronide, CDCA-24G in the cytosol. UDP-Glucuronosyltransferase (UGT) cytosolic (chenodeoxycholic acid) (EC 2.4.1.17), encoded by UGT2A3 or UGT2A1 or UGT1A3. PMID 17058234, 23756265, 25210150.
- chenodiol + UDP-glucuronate => UDP + Chenodeoxycholic acid-3glucuronide, CDCA-3G in the cytosol. UDP-Glucuronosyltransferase (UGT) cytosolic (chenodeoxycholic acid) (EC 2.4.1.17), encoded by UGT2A3 or UGT2B7 or UGT2A1. PMID 17058234, 23756265, 25210150, 16749861, 10529008.
- chenodiol + H+ + NADPH + O2 => H2O + NADP+ + hyocholic acid in the cytosol. Chenodeoxycholic acid 6alpha-hydroxylase (EC 1.14.14.57), encoded by CYP3A4. PMID 10216279, 17263554.
- UDP-glucuronate + hyocholic acid => UDP + Hyocholic acid-24glucuronide, HCA-24G in the cytosol. UDP-Glucuronosyltransferase (UGT) cytosolic (hyocholic acid) (EC 2.4.1.17), encoded by UGT2A3 or UGT2B7 or UGT2A1. PMID 10529008, 8244999, 21995321, 23756265.
- UDP-glucuronate + hyocholic acid => UDP + Hyocholic acid-6glucuronide, HCA-6G in the cytosol. UDP-Glucuronosyltransferase (UGT) cytosolic (hyocholic acid) (EC 2.4.1.17), encoded by UGT2B4 or UGT2B7. PMID 10529008, 8244999, 23756265.
- ATP + CoA + hyocholic acid => AMP + PPi + hyocholoyl-CoA in the cytosol. cholate-CoA ligase (hyocholic acid) (EC 6.2.1.7), no gene assigned. PMID 12810727, 6884990.
- H2O + hyocholoyl-CoA => CoA + H+ + hyocholic acid in the cytosol. hyocholoyl-CoA hydrolysis, no gene assigned. PMID 12810727, 6884990.
- glycine + hyocholoyl-CoA => CoA + H+ + glycohyocholic acid in the cytosol. glycine to glycohyocholic acid conversion, no gene assigned. PMID 12810727, 6884990.
- 3alpha,7alpha-dihydroxy-5beta-cholestan-26-al + H2O + NADP+ => 3alpha,7alpha-dihydroxy-5beta-cholestanate + 2 H+ + NADPH in the cytosol. 3alpha,7alpha-dihydroxy-5beta-cholestan-26-al dehydrogenase (NADP+), no gene assigned. PMID 9660774.
- 7alpha-hydroxy-5beta-cholestan-3-one + H+ + NADH => 5beta-cholestane-3alpha,7alpha-diol + NAD+ in the cytosol. 3alpha,7alpha-Dihydroxy-5beta-cholestane:NAD+ oxidoreductase (B-specific) (EC 1.1.1.50), encoded by AKR1C4. PMID 1554355, 1591235, 3459552.
- 26-hydroxycholesterol + NADP+ <=> 3beta-hydroxy-5-cholestenal + H+ + NADPH in the cytosol. steroid Delta-isomerase (26-hydroxycholesterol) (EC 5.3.3.1), no gene assigned. PMID 9660774.
- 25(R)DHCA-CoA + CoA + O2 => chenodeoxycholoyl-CoA + H2O + propanoyl-CoA in the mitochondria. propionyl-CoA C2-trimethyltridecanoyltransferase (EC 2.3.1.176), encoded by SCP2. PMID 10706581.
- chenodeoxycholoyl-CoA + H2O => chenodiol + CoA + H+ in the mitochondria. palmitoyl-CoA hydrolase (EC 3.1.2.2), encoded by ACOT7 or ACOT2. PMID 10817395, 10944470, 11454857, 11673457.
- H2O + propanoyl-CoA => CoA + H+ + propanoate in the mitochondria. palmitoyl-CoA hydrolase (propanoyl-CoA) (EC 3.1.2.2), encoded by ACOT7 or ACOT2 or BAAT or ACOT4 or ACOT1 or ACOT9. PMID 11013297.
- 5beta-cholestane-3alpha,7alpha,12alpha,24s,25-pentol + NADP+ <=> 3alpha,7alpha,12alpha,25-tetrahydroxy-5beta-cholestane-24-one + H+ + NADPH in the cytosol. peroxidase (5beta-cholestane-3alpha,7alpha,12alpha,24s,25-pentol) (EC 1.11.1.7), no gene assigned. PMID 10706592, 9931427.
- 3alpha,7alpha,12alpha-trihydroxy-5beta-cholestanate + 2 H+ + NADH <=> (25R)-3alpha,7alpha,12alpha-trihydroxy-5beta-cholestan-26-al + H2O + NAD+ in the endoplasmic reticulum. Aldehyde Dehydrogenase (NAD+) (EC 1.2.1.3), encoded by ALDH3A2 or ALDH3A1. PMID 1591235.
- H+ + lithocholate + NADPH + O2 => 2 H2O + NADP+ + 3-dehydro-Lithocholate in the cytosol. 3-dehydro-lithocholic acid formation (EC 1.14.14.57), encoded by CYP3A4. PMID 15708356, 17263554.
- chenodiol + UDP-glucuronate => UDP + Chenodeoxycholic acid-24glucuronide, CDCA-24G in the endoplasmic reticulum. UDP-Glucuronosyltransferase (UGT) (chenodeoxycholic acid) (EC 2.4.1.17), encoded by UGT2A3 or UGT2A1 or UGT1A3. PMID 17058234, 23756265, 25210150.
- chenodiol + UDP-glucuronate => UDP + Chenodeoxycholic acid-3glucuronide, CDCA-3G in the endoplasmic reticulum. UDP-Glucuronosyltransferase (UGT) ER (chenodeoxycholic acid) (EC 2.4.1.17), encoded by UGT2A3 or UGT2B7 or UGT2A1. PMID 17058234, 23756265, 25210150, 16749861, 10529008.
- UDP-glucuronate + hyocholic acid => UDP + Hyocholic acid-24glucuronide, HCA-24G in the endoplasmic reticulum. UDP-Glucuronosyltransferase (UGT) (hyocholic acid) (EC 2.4.1.17), encoded by UGT2A3 or UGT2B7 or UGT2A1. PMID 10529008, 8244999, 21995321, 23756265.
- UDP-glucuronate + hyocholic acid => UDP + Hyocholic acid-6glucuronide, HCA-6G in the endoplasmic reticulum. UDP-Glucuronosyltransferase (UGT) ER (hyocholic acid) (EC 2.4.1.17), encoded by UGT2B4 or UGT2B7. PMID 10529008, 8244999, 23756265.
- hyodeoxycholate + UDP-glucuronate => H+ + UDP + Hyodeoxycholic acid-24glucuronide, HDCA-24G in the endoplasmic reticulum. UDP-Glucuronosyltransferase (UGT) (hyodeoxycholic acid) (EC 2.4.1.17), encoded by UGT2A3 or UGT2A1 or UGT1A3. PMID 10529008, 8244999, 21995321, 23756265.
- hyodeoxycholate + UDP-glucuronate => H+ + UDP + Hyodeoxycholic acid-6glucuronide, HDCA-6G in the endoplasmic reticulum. UDP-Glucuronosyltransferase (UGT) ER (hyodeoxycholic acid) (EC 2.4.1.17), encoded by UGT2A3 or UGT2B4 or UGT2B7 or UGT2A1. PMID 10529008, 8244999, 23756265.
- lithocholate + UDP-glucuronate => UDP + Lithocholic acid-24glucuronide, CDCA-24G in the cytosol. UDP-Glucuronosyltransferase (UGT) cytosolic (lithocholic acid) (EC 2.4.1.17), encoded by UGT2A3 or UGT2B7 or UGT2A1 or UGT1A3. PMID 17058234, 23756265, 25210150.
- lithocholate + UDP-glucuronate => UDP + Lithocholic acid-24glucuronide, CDCA-24G in the endoplasmic reticulum. UDP-Glucuronosyltransferase (UGT) ER (lithocholic acid) (EC 2.4.1.17), encoded by UGT2A3 or UGT2B7 or UGT2A1 or UGT1A3. PMID 17058234, 23756265, 25210150.
- lithocholate + UDP-glucuronate => UDP + Lithocholic acid-3glucuronide, CDCA-3G in the cytosol. UDP-Glucuronosyltransferase (UGT) cytosolic (lithocholic acid) (EC 2.4.1.17), encoded by UGT2A3 or UGT2B7 or UGT2A1. PMID 17058234, 23756265, 25210150, 16749861, 10529008, 21995321.
- lithocholate + UDP-glucuronate => UDP + Lithocholic acid-3glucuronide, CDCA-3G in the endoplasmic reticulum. UDP-Glucuronosyltransferase (UGT) ER (lithocholic acid) (EC 2.4.1.17), encoded by UGT2A3 or UGT2B7 or UGT2A1. PMID 17058234, 23756265, 25210150, 16749861, 10529008, 21995321.
- lithocholate + PAPS => H+ + PAP + Lithocholic acid 3-sulfate in the cytosol. Lithocholic acid sulfotransferase (EC 2.8.2.14), encoded by SULT2A1. PMID 16949895, 19131563, 25210150.
- PAPS + taurodeoxycholate => H+ + PAP + Taurodeoxycholic acid 3-sulfate in the cytosol. Taurodeoxycholic acid sulfotransferase (EC 2.8.2.14), encoded by SULT2A1. PMID 16949895, 19131563, 25210150.
- ATP + CoA + alpha-muricholic acid => AMP + PPi + alpha-muricholoyl-CoA in the cytosol. alpha-muricholic acid activation, no gene assigned. PMID 17404808, 19498215.
- H2O + alpha-muricholoyl-CoA => CoA + H+ + alpha-muricholic acid in the cytosol. alpha-muricholoyl-CoA hydrolysis, no gene assigned. PMID 12810727, 6884990.
- ATP + CoA + beta-muricholic acid => AMP + PPi + beta-muricholoyl-CoA in the cytosol. cholate-CoA ligase (beta-muricholic acid) (EC 6.2.1.7), no gene assigned. PMID 12810727, 6884990.
- H2O + beta-muricholoyl-CoA => CoA + H+ + beta-muricholic acid in the cytosol. beta-muricholoyl-CoA hydrolysis, no gene assigned. PMID 12810727, 6884990.
- ATP + CoA + omega-muricholic acid => AMP + PPi + omega-muricholoyl-CoA in the cytosol. cholate-CoA ligase (omega-muricholic acid) (EC 6.2.1.7), no gene assigned. PMID 12810727, 6884990.
- H2O + omega-muricholoyl-CoA => CoA + H+ + omega-muricholic acid in the cytosol. omega-muricholoyl-CoA hydrolysis, no gene assigned. PMID 12810727, 6884990.
- ATP + CoA + dehydrocholic acid => AMP + PPi + dehydrocholoyl-CoA in the cytosol. cholate-CoA ligase (dehydrocholic acid) (EC 6.2.1.7), no gene assigned. PMID 12810727, 6884990.
- H2O + dehydrocholoyl-CoA => CoA + H+ + dehydrocholic acid in the cytosol. dehydrocholoyl-CoA hydrolysis, no gene assigned. PMID 12810727, 6884990.
- glycine + dehydrocholoyl-CoA => CoA + H+ + glycodehydrocholic acid in the cytosol. glycine to glycodehydrocholic acid conversion, no gene assigned. PMID 12810727, 6884990.

Subsystem: Bile acid biosynthesis